MAP2K4 (mitogen-activated protein kinase kinase 4)
Signalling relations curated in SPIKE. Organism: Homo sapiens.

- Member of: MKK4/7 (family)
- Upstream: pid_m_201618_FASLG/FAS/FADD/FAF1/Caspase 10 activates (+) MAP2K4. Generated from PID catalysis pid_i_200470_activator_1 and reaction (pid_i_200470)

fas signaling pathway (cd95) imported from Biocarta
- Upstream: MAP3K7 activates (+) MAP2K4 by phosphorylation. Generated from PID catalysis pid_i_200484_activator_1 and reaction (pid_i_200484) [Li 2003, PMID 12556533]
- Upstream: MIR15B inhibits (-) MAP2K4. Real-Time RT-PCR [Marasa 2009, PMID 19861690]
- Upstream: MIR141 inhibits (-) MAP2K4. Western blot [Marasa 2009, PMID 19861690]
- Upstream: MIR25 inhibits (-) MAP2K4. Western blot [Marasa 2009, PMID 19861690]
- Upstream: MAP3K8 activates (+) MAP2K4 by phosphorylation [Das 2005, PMID 15833743]
- Upstream: LRRK2 activates (+) MAP2K4 by phosphorylation. Shown only In Vitro [Gloeckner 2009, PMID 19302196]
- Upstream: MAP3K2 activates (+) MAP2K4 by phosphorylation [Hammaker 2004, PMID 14734742]
- Upstream: GADD45A activates (+) MAP2K4 by physical interaction [Harkin 1999, PMID 10367887]
- Upstream: MAP3K4 activates (+) MAP2K4 by phosphorylation [Takekawa 2005, PMID 15866172]
- Upstream: MAP3K1 activates (+) MAP2K4 by phosphorylation [Witowsky 2003, PMID 12456688]
- Downstream: MAP2K4 activates (+) MAPK8. Generated from PID catalysis pid_i_200485_activator_1 and reaction (pid_i_200485) [Matsuoka 2004, PMID 15302099]
- Downstream: MAP2K4 activates (+) p38 by phosphorylation [Lin A 1995, PMID 7716521]
- Downstream: MAP2K4 activates (+) JNK by phosphorylation [Harper SJ 2001, PMID 11369511]
- Interacts with: XRCC5 (IP) [PMID 16319174]; ARRB2 [PMID 19782076]; PRKDC (IP) [PMID 16319174]; MAPK8 (Y2H) [PMID 16533805, 17145710]; PRKCD [PMID 11335711]; ALK (Y2H) [PMID 17145710]; TRIB1 (Y2H) [PMID 15299019, 17145710]; CFLAR (IP) [PMID 17110930]; KLHL8 (IP) [PMID 16713569]; ARRB1 [PMID 19782076]; MAP3K1 (Y2H) [PMID 9808624, 17145710]